Pathway figure: Simplified illustration of the signalling pathway depicting priming and activation of the NLRP3 inflammasome
Paper: Inhibitors of NLRP3 Inflammasome Formation: A Cardioprotective Role for the Gasotransmitters Carbon Monoxide, Nitric Oxide, and Hydrogen Sulphide in Acute Myocardial Infarction. Fergus M. Payne, et al. Int J Mol Sci. 2024 Sep;25(17). PMC11395567, F2
Automatic matches of the figure's words to Homo sapiens gene names (unchecked): MYD88, TRADD, FADD, IRAK1, IRAK4, BRCC3, NLRP3, NEK7, GSDMD

Caption: Simplified illustration of the signalling pathway depicting priming and activation of the NLRP3 inflammasome. PAMPs and DAMPs bind to their respective PRRs (IL-1Rs, TLRs, TNFRs, NLRs) to activate NF-κB, which upregulates the genes NLRP3, GSDMD, pro-IL-1β, and pro-IL18 within the cytosol. Concurrently, BRCC3 deubiquitinates NLRP3 and IRAK1/4 phosphorylates NLRP3 to also upregulate the priming of NLRP3 to aid inflammasome formation. Activation of NLRP3 is initiated by ion channel dysregulation, ROS accumulation, mitochondrial dysfunction, and lysosome disruption. Together, these generate key signals, including reduced K+ and increased Ca2+, Na+, ATP, ox-mtDNA, and cathepsin B to activate NLRP3 inflammasome formation. Activated inflammasomes will cleave pro-IL-1β, pro-IL18, and GSDMD to active IL-1β, IL-18, and the N-terminal of GSDMD to initiate pyroptosis
